HSPA8P9 (Homo sapiens): relations recorded in Comparative Toxicogenomics Database

HSPA8P9 is affected by sodium arsenite [PMID 34032870].